Curated chemical-gene interactions, Comparative Toxicogenomics Database
Organism: Homo sapiens

Effects on cell and tissue processes:
- the compound inhibits the reaction [oxybenzone results in decreased wound healing, spreading of cells], in Brain, Microvessels, Endothelial Cells (PMID 39343157)

Compound: 4-ethyl-5-methyl-5,6-dihydro(1,3)dioxolo(4,5-j)phenanthridine (MeSH C584141)
